Organism: Homo sapiens

Regulation collected from pathway and interaction resources:
- Signalling regulators without a cited paper, each activates [this gene product]: STK17A [PhosphoNetworks, Wang]
- BRD4 (Bromodomain-containing protein 4) induces transcription of [this gene product] [IntAct; PMID 24360279]
- Binding partners, no direction known: AIFM1 [HINT, IntAct, SPIKE; PMID 17353931, 29568061, 17145710]; BAG2 [HINT, IntAct, SPIKE; PMID 17353931, 33961781, 25036637, 17145710]; BAG3 [HINT, IntAct; PMID 26496610, 25036637]; DNAJB6 [IntAct, Lit-BM-17; PMID 23414517, 25036637]; HSPB8 [HINT, IntAct; PMID 32707033, 23414517, 25036637]; STUB1 [HINT, IntAct; PMID 33961781, 25036637]

Intercellular roles and location: intracellular

Target: MLF2
Identifier: Q15773
Protein name: Myeloid leukemia factor 2